Text mining of the figure suggests these Homo sapiens genes: SOCS3, STAT3, GRB2, SOCS1

Caption: Interleukin 6 (IL‐6) can bind to both the soluble (s) and membrane bound (m) forms of the IL‐6 receptor (IL‐6R). On binding of IL‐6, both forms of IL‐6R can activate gp130 and subsequent downstream signalling pathways. The classic activation pathway (A) involves dimerisation of membrane bound IL‐6R with gp130. (B) In tissues where membrane bound IL‐6R is not expressed, soluble IL‐6R (sIL‐6R) can trigger gp130. This trans‐signalling is therefore responsive to localised concentrations of sIL‐6R. When triggered, gp130 activates Janus kinase (JAK) receptor associated kinases, which phosphorylate gp130 and thereby regulate the activity of STAT1/3 and the SHP2 cascade. Among other effects, this triggers negative regulators of these signalling pathways, including suppressor of cytokine signalling (SOCS)‐1 and SOCS3. (C) Soluble gp130 (sgp130) can bind to sIL‐6R and prevent its interaction with membrane bound gp130. This effectively prevents activation of gp130 and subsequent downstream signalling events.
Paper: Role of interleukin 6 in a murine model of Crohn's ileitis: are cytokine/anticytokine strategies the future for IBD therapies?. T T Pizarro, et al. Gut. 2006 Sep;55(9):1226-1227. PMC1860037, F1
Pathway figure: Role of interleukin 6 in a murine model of Crohn's ileitis: are cytokine/anticytokine strategies the future for IBD therapies?
